Pathway figure: SKI activates the Hippo pathway via LIMD1 to inhibit cardiac fibroblast activation
Paper: SKI activates the Hippo pathway via LIMD1 to inhibit cardiac fibroblast activation. Natalie M. Landry, et al. Basic Res Cardiol. 2021;116(1):25. PMC8043893, F9
Possible Homo sapiens genes, matched automatically to the figure's text: CARMIL2, LIMD1, SKI, LATS2
Possible Mus musculus genes, matched automatically to the figure's text: Carmil2, Limd1, Ski, Lats2

Caption: Model of SKI-mediated regulation of Hippo signaling and cardiac fibroblast activation. When SKI is localized in the cytoplasm, LIMD1 can freely associate and inhibit the function of LATS2 kinase, thus allowing TAZ-dependent, pro-fibrotic signaling to occur. Conversely, when SKI is functioning in the nucleus, it inhibits LIMD1 which, in turn, de-represses LATS2 kinase. The result is the phosphorylation and proteasomal degradation of TAZ, and the inhibition of the activated myofibroblast phenotype
